ModelSEED model template for Gram-positive bacteria, version 7. Each reaction is followed by the functional roles that bring it into a model.

AMP + DMAPP => PPi + Isopentenyl-AMP (rxn02836; conditional)
H2O + Isopentenyl-AMP => Phosphate + H+ + Isopentenyl adenosine (rxn07858; gapfilling)
H2O + Isopentenyl adenosine <=> D-Ribose + N6-Dimethylallyladenine (rxn07861; gapfilling)
S-Adenosyl-L-methionine + N6-Dimethylallyladenine <=> H+ + 5-Methylthioadenosine + Discadenine (rxn02645; conditional)
ATP + DMAPP => PPi + H+ + Isopentenyl-ATP (rxn07841; conditional)
H2O + Isopentenyl-ATP => Phosphate + H+ + Isopentenyl-ADP (rxn07850; gapfilling)
H2O + Isopentenyl-ADP => Phosphate + H+ + Isopentenyl-AMP (rxn07851; gapfilling)
ADP + DMAPP => PPi + H+ + Isopentenyl-ADP (rxn07842; conditional)
H2O + trans-Zeatin riboside triphosphate => Phosphate + H+ + trans-Zeatin riboside diphosphate (rxn07852; gapfilling)
H2O + trans-Zeatin riboside diphosphate => Phosphate + H+ + trans-Zeatin riboside monophosphate (rxn11694; gapfilling)
H2O + trans-Zeatin riboside monophosphate => Phosphate + H+ + trans-Zeatin riboside (rxn11696; gapfilling)
H2O + trans-Zeatin riboside <=> D-Ribose + Zeatin (rxn07862; gapfilling)
UDP-glucose + Zeatin <=> UDP + O-beta-D-Glucosylzeatin (rxn01527; conditional)
H2O + Dihydrozeatin riboside monophosphate => Phosphate + H+ + Dihydrozeatin riboside (rxn07860; gapfilling)
H2O + Dihydrozeatin riboside <=> D-Ribose + Dihydrozeatin (rxn07863; gapfilling)
UDP-glucose + Dihydrozeatin <=> UDP + Dihydrozeatin-O-glucoside (rxn07865; conditional)
H2O + cis-Zeatin riboside monophosphate => Phosphate + H+ + cis-Zeatin riboside (rxn07868; gapfilling)
H2O + cis-Zeatin riboside <=> D-Ribose + cis-Zeatin (rxn07869; gapfilling)
UDP-glucose + cis-Zeatin <=> UDP + cis-Zeatin-O-glucoside (rxn05022; conditional)
UDP-xylose + Zeatin <=> UDP + O-beta-D-Xyloxylzeatin (rxn01528; conditional)
Zeatin + O-Acetyl-L-serine <=> Acetate + H+ + Lupinate (rxn02247; conditional)
NADP + Dihydrozeatin <=> NADPH + H+ + Zeatin (rxn03972; conditional)
UDP-glucose + Zeatin <=> UDP + trans-Zeatin-7-beta-D-glucoside (rxn07864; conditional)

These steps belong to the pathway Zeatin biosynthesis.